cellobiose degradation locus of Bacillus thuringiensis serovar kurstaki str. HD73 (PUL0729)

Experimentally studied polysaccharide utilization locus (dbCAN-PUL).
Substrate: cellobiose
Direction: degradation
Organism: Bacillus thuringiensis serovar kurstaki str. HD73
Genome: NC_020238.1, 5336873-5346552
Loci: HD73_RS27950-HD73_RS27990 (HD73_5607-HD73_5615)
Evidence: RT-PCR, gene mutant, enzyme activity assay
PMID: 38357353
CAZyme families: GH4
Paper: Transcriptional regulation of cellobiose utilization by PRD-domain containing Sigma54-dependent transcriptional activator (CelR) and catabolite control protein A (CcpA) in Bacillus thuringiensis. 38357353, Front Microbiol. 2024 Jan 31;15:1160472. doi: 10.3389/fmicb.2024.1160472. eCollection 2024.

Cellobiose, a beta-1,4-linked glucose dimer, is a major cellodextrin resulting from the enzymatic hydrolysis of cellulose. It is a major source of carbon for soil bacteria. In bacteria, the phosphoenolpyruvate (PEP): carbohydrate phosphotransferase system (PTS), encoded by the cel operon, is responsible for the transport and utilization of cellobiose. In this study, we analyzed the transcription and regulation of the cel operon in Bacillus thuringiensis (Bt). The cel operon is composed of five genes forming one transcription unit. beta-Galactosidase assays revealed that cel operon transcription is induced by cellobiose, controlled by Sigma54, and positively regulated by CelR. The HTH-AAA(+) domain of CelR recognized and specifically bound to three possible binding sites in the celA promoter region. CelR contains two PTS regulation domains (PRD1 and PRD2), which are separated by two PTS-like domains-the mannose transporter enzyme IIA component domain (EIIA(Man)) and the galactitol transporter enzyme IIB component domain (EIIB(Gat)). Mutations of His-546 on the EIIA(Man) domain and Cys-682 on the EIIB(Gat) domain resulted in decreased transcription of the cel operon, and mutations of His-839 on PRD2 increased transcription of the cel operon. Glucose repressed the transcription of the cel operon and catabolite control protein A (CcpA) positively regulated this process by binding the cel promoter. In the celABCDE and celR mutants, PTS activities were decreased, and cellobiose utilization was abolished, suggesting that the cel operon is essential for cellobiose utilization. Bt has been widely used as a biological pesticide. The metabolic properties of Bt are critical for fermentation. Nutrient utilization is also essential for the environmental adaptation of Bt. Glucose is the preferred energy source for many bacteria, and the presence of the phosphotransferase system allows bacteria to utilize other sugars in addition to glucose. Cellobiose utilization pathways have been of particular interest owing to their potential for developing alternative energy sources for bacteria. The data presented in this study improve our understanding of the transcription patterns of cel gene clusters. This will further help us to better understand how cellobiose is utilized for bacterial growth.

Genes in order:

HD73_RS27950, 1-2676 (+): transcription factor, MarR,DBD-SUPERFAMILY + 0043095
HD73_RS27955 (exsM), 2981-3394 (-): exosporium regulatory protein ExsM
HD73_RS27960, 3582-4763 (+): transporter, TC 2.A.51.1.3
HD73_RS27965 (chbG), 4802-5506 (-): chitin disaccharide deacetylase
HD73_RS27970 (celF), 5556-6881 (-): CAZyme, GH4
HD73_RS27975, 6885-7208 (-): transporter, TC 4.A.3.2.8
HD73_RS27980 (celB), 7390-8697 (-): transporter, TC 4.A.3.2.2
HD73_RS27985, 8714-9016 (-): transporter, TC 4.A.3.2.8
HD73_RS27990, 9363-9680 (-): transporter, TC 4.A.3.2.8